NagR regulon
Lactobacillus rhamnosus GG, RegPrecise 3

Biological process: N-acetylglucosamine utilization
Effector: N-acetylglucosamine-6-phosphate
Regulator family: GntR/Others
Regulator locus tag: LGG_01861
Regulog: NagR - Lactobacillaceae
Regulator type: Transcription factor
Size: 4 genes in 3 operons
Method: comparative genomics reconstruction; positions are relative to the first gene's start codon

Regulated operons:
- glmS. Site: AAACCTGTCTAAACCAATTT at -47 (score 4.8). Genes: glmS (LGG_00983): Glucosamine--fructose-6-phosphate aminotransferase [isomerizing] (EC 2.6.1.16).
- nagB. Sites: AATTAGGTATAGACCATTGT at -78 (score 5.1); ATATTGGACTAGACCAGATA at -35 (score 5.3). Genes: nagB (LGG_02913): Glucosamine-6-phosphate deaminase (EC 3.5.99.6).
- nagA-nagR. Site: AGTCTGGTCTATACCGGTTA at -66 (score 4.5). Genes: nagA (LGG_01862): N-acetylglucosamine-6-phosphate deacetylase (EC 3.5.1.25); nagR (LGG_01861): Transcriptional regulator of N-Acetylglucosamine utilization, GntR family.
